transcriptional regulator ExsA S synthesis trans-regulatory protein ExsA (exsA, PA1713)

Organism: Pseudomonas aeruginosa PAO1
Location: Cytoplasmic
General function: regulation of transcription, DNA-templated, negative regulation of protein secretion
Specific function: transcription regulatory region DNA binding, sequence-specific DNA binding transcription factor activity, DNA binding

Gene Ontology
Function: transcription regulatory region DNA binding; sequence-specific DNA binding transcription factor activity; DNA binding
Process: regulation of transcription, DNA-templated; negative regulation of protein secretion